A KEGG ortholog group

[Functional classification]
  KEGG Orthology (KO) > Brite Hierarchies > Protein families: genetic information processing > Transcription machinery
  KEGG Orthology (KO) > Brite Hierarchies > Protein families: genetic information processing > Chromosome and associated proteins
  Transcription machinery > Eukaryotic type > RNA polymerase II system > Coactivators > SWI/SNF complex
  Chromosome and associated proteins > Eukaryotic type > Chromatin remodeling factors > SWI/SNF complex

The ortholog described above: SWI/SNF complex component SWP82
KEGG ortholog K11776
Symbol: SWP82

[Genes in model organisms]
  Saccharomyces cerevisiae (budding yeast): SWP82

[References]
  Ferreira ME et al. The Saccharomyces cerevisiae histone chaperone Rtt106 mediates the cell cycle recruitment of SWI/SNF and RSC to the HIR-dependent histone genes. PLoS One 6:e21113 (2011) doi:10.1371/journal.pone.0021113
